Left side:
- hexadecanoate (outside): CHEBI:7896; formula C16H31O2, charge -1; SMILES CCCCCCCCCCCCCCCC(=O)[O-]
Right side:
- hexadecanoate (inside): CHEBI:7896; formula C16H31O2, charge -1; SMILES CCCCCCCCCCCCCCCC(=O)[O-]
Reaction SMILES (left to right): CCCCCCCCCCCCCCCC(=O)[O-]>>CCCCCCCCCCCCCCCC(=O)[O-]
Status: approved, transport across a membrane, chemically balanced.

Enzymes curated in Swiss-Prot (20 proteins, 8 organisms):
- Homo sapiens (Human): CD36, Platelet glycoprotein 4 (P16671; experimental; PMID:21395585); FABP5, Fatty acid-binding protein 5 (Q01469; experimental; PMID:21395585); SLC27A4, Long-chain fatty acid transport protein 4 (Q6P1M0; experimental; PMID:10518211, PMID:12556534); SLC27A1, Long-chain fatty acid transport protein 1 (Q6PCB7; experimental; PMID:12556534, PMID:21395585); SLC27A6, Long-chain fatty acid transport protein 6 (Q9Y2P4; experimental; PMID:12556534)
- Mus musculus (Mouse): Slc27a6, Long-chain fatty acid transport protein 6 (E9Q9W4; by similarity); Fabp5, Fatty acid-binding protein 5 (Q05816; by similarity); Cd36, Platelet glycoprotein 4 (Q08857; curator inference; PMID:32958780); Slc27a1, Long-chain fatty acid transport protein 1 (Q60714; experimental; PMID:7954810); Slc27a4, Long-chain fatty acid transport protein 4 (Q91VE0; by similarity)
- Rattus norvegicus (Rat): Fabp5, Fatty acid-binding protein 5 (P55053; by similarity); Slc27a1, Long-chain fatty acid transport protein 1 (P97849; experimental; PMID:19380575); Cd36, Platelet glycoprotein 4 (Q07969; by similarity)
- Bos taurus (Bovine): CD36, Platelet glycoprotein 4 (P26201; by similarity); FABP5, Fatty acid-binding protein 5 (P55052; by similarity); SLC27A1, Long-chain fatty acid transport protein 1 (Q3ZKN0; by similarity)
- Macaca fascicularis (Crab-eating macaque) (Cynomolgus monkey): SLC27A4, Long-chain fatty acid transport protein 4 (Q4R3Y4; by similarity)
- Mesocricetus auratus (Golden hamster): CD36, Platelet glycoprotein 4 (P70110; by similarity)
- Pongo abelii (Sumatran orangutan) (Pongo pygmaeus abelii): SLC27A4, Long-chain fatty acid transport protein 4 (Q5RDY4; by similarity)
- Pygoscelis papua (Gentoo penguin): FABP5, Fatty acid-binding protein 5 (A0A0K0MJ13; by similarity)

Literature: PMID:10518211, PMID:12556534, PMID:21395585

These participants make up RHEA:45256: hexadecanoate(out) = hexadecanoate(in)
Gene Ontology function: GO:0005324 long-chain fatty acid transmembrane transporter activity
Specific form of: a long-chain fatty acid(out) = a long-chain fatty acid(in) (RHEA:39283)
